MNXR111244: 2,3-dihydroxybenzoate:L-serine ligase

Reaction: 6 diphosphate (MNXM11) + 4 H(+) (MNXM1) + 6 AMP (MNXM728294) + enterobactin (MNXM883) = 6 ATP (MNXM3) + 3 2,3-dihydroxybenzoate (MNXM455) + 3 L-serine (MNXM737787)
Mass and charge balanced.
Compounds:
- diphosphate (MNXM11; chebi:33019), HO7P2, charge -3, SMILES [H]OP(=O)([O-])OP(=O)([O-])[O-]
- H(+) (MNXM1; mnx:PROTON), H, charge 1, SMILES [H+]
- AMP (MNXM728294; chebi:456215), C10H12N5O7P, charge -2, SMILES NC1=NC=NC2=C1N=CN2[C@@H]1O[C@H](COP(=O)([O-])[O-])[C@@H](O)[C@H]1O
- enterobactin (MNXM883; chebi:77805), C30H26N3O15, charge -1, SMILES O=C(N[C@H]1COC(=O)[C@@H](NC(=O)C2=CC=CC(O)=C2O)COC(=O)[C@@H](NC(=O)C2=C(O)C(O)=CC=C2)COC1=O)C1=CC=CC(O)=C1[O-]
- ATP (MNXM3; chebi:30616), C10H12N5O13P3, charge -4, SMILES NC1=NC=NC2=C1N=CN2[C@@H]1O[C@H](COP(=O)([O-])OP(=O)([O-])OP(=O)([O-])[O-])[C@@H](O)[C@H]1O
- 2,3-dihydroxybenzoate (MNXM455; chebi:36654), C7H5O4, charge -1, SMILES O=C([O-])C1=C(O)C(O)=CC=C1
- L-serine (MNXM737787; chebi:33384), C3H7NO3, charge 0, SMILES [NH3+][C@@H](CO)C(=O)[O-]
EC numbers: 6.3.2.14 (enterobactin synthase)

The same reaction in each source database:
- KEGG R07644 (2,3-dihydroxybenzoate:L-serine ligase): 6 ATP + 3 2,3-Dihydroxybenzoate + 3 L-Serine <=> Enterochelin + 6 AMP + 6 Diphosphate
- MetaCyc ENTMULTI-RXN: 3 L-serine + 3 2,3-dihydroxybenzoate + 6 ATP => enterobactin + 6 AMP + 6 diphosphate + 3 H+
- Rhea 30571: 3 2,3-dihydroxybenzoate + 3 L-serine + 6 ATP = enterobactin + 6 AMP + 6 diphosphate + 4 H(+)
- ModelSEED rxn19672 (2,3-dihydroxybenzoate:L-serine ligase; 2,3-dihydroxybenzoylserine synthetase; ENTMULTI-RXN.c; N-(2,3-dihydroxybenzoyl)-serine synthetase; enterobactin synthase): 6 ATP + 3 L-Serine + 3 2,3-Dihydroxybenzoate = 6 PPi + 6 AMP + 9 H+ + Enterobactin
